Nijmegen Breakage Syndrome-Like Disorder
Organism: Homo sapiens
Source: DisGeNet, disease

Members (2):
1. MRE11, RAD50